Organism: Homo sapiens

Receptors in cell-cell communication lists:
- RXFP4 (Relaxin-3 receptor 2): listed by Baccin 2019 (via LIANA), CellChatDB (via LIANA), CellChatDB v2, CellPhoneDB (via LIANA), CellPhoneDB v5, CellTalkDB, Cellinker (via LIANA), ConnectomeDB2025, EMBRACE (via LIANA), Guide to Pharmacology (via LIANA), LIANA consensus, LRdb, NicheNet v1, NicheNet v2, OmniPath ligrecextra, Pavlicev 2017, Ramilowski 2015, connectomeDB2020, iTALK; RLN signalling; secreted signaling; KEGG: hsa04080; Signaling by Insulin-like precursor; ligand-receptor; secreted ligand; literature supported; stimulation; PMID 15465925, 15525639, 24188028, 18682868, 22257012, 25761609, 25043977, 29535183, 27243554, 27888281, 26824523, 36717591, 26661035, 31780677, 18582868
- RXFP3 (Relaxin-3 receptor 1): listed by Baccin 2019 (via LIANA), CellChatDB (via LIANA), CellChatDB v2, CellPhoneDB (via LIANA), CellTalkDB, Cellinker (via LIANA), EMBRACE (via LIANA), Guide to Pharmacology (via LIANA), LIANA consensus, LRdb, NicheNet v1, NicheNet v2, OmniPath ligrecextra, Ramilowski 2015, connectomeDB2020, iTALK; RLN signalling; secreted signaling; KEGG: hsa04080; secreted ligand; literature supported; inhibition; PMID 15525639, 18582868, 25761609
- ADRA2A (Alpha-2A adrenergic receptor): listed by CellTalkDB, LIANA consensus, LRdb, NicheNet v1, NicheNet v2, OmniPath ligrecextra; predicted; PMID 32196115
- GRM7 (Metabotropic glutamate receptor 7): listed by CellTalkDB, LIANA consensus, LRdb, NicheNet v1, NicheNet v2, OmniPath ligrecextra; predicted; PMID 32196115
- MTNR1A (Melatonin receptor type 1A): listed by CellTalkDB, LIANA consensus, LRdb, NicheNet v1, NicheNet v2, OmniPath ligrecextra; predicted; PMID 32196115
- RXFP1 (Relaxin receptor 1): listed by CellChatDB (via LIANA), CellChatDB v2, LIANA consensus, OmniPath ligrecextra; RLN signalling; secreted signaling; KEGG: hsa04080
- RXFP2 (Relaxin receptor 2): listed by CellChatDB (via LIANA), CellChatDB v2, LIANA consensus, OmniPath ligrecextra; RLN signalling; secreted signaling; KEGG: hsa04080; stimulation
- ACKR3 (Atypical chemokine receptor 3): listed by NicheNet v1; predicted
- ADORA1 (Adenosine receptor A1): listed by NicheNet v1; predicted
- ADORA3 (Adenosine receptor A3): listed by NicheNet v1; predicted
- ADRA2B (Alpha-2B adrenergic receptor): listed by NicheNet v1; predicted
- ADRA2C (Alpha-2C adrenergic receptor): listed by NicheNet v1; predicted
- AGTR2 (Type-2 angiotensin II receptor): listed by NicheNet v1; predicted
- APLNR (Apelin receptor): listed by NicheNet v1; predicted
- BDKRB1 (B1 bradykinin receptor): listed by NicheNet v1; predicted
- BDKRB2 (B2 bradykinin receptor): listed by NicheNet v1; predicted
- C3AR1 (C3a anaphylatoxin chemotactic receptor): listed by NicheNet v1; predicted
- C5AR1 (C5a anaphylatoxin chemotactic receptor 1): listed by NicheNet v1; predicted
- CASR (Extracellular calcium-sensing receptor): listed by NicheNet v1; predicted
- CCR1 (C-C chemokine receptor type 1): listed by NicheNet v1; predicted
- CCR10 (C-C chemokine receptor type 10): listed by NicheNet v1; predicted
- CCR2 (C-C chemokine receptor type 2): listed by NicheNet v1; predicted
- CCR3 (C-C chemokine receptor type 3): listed by NicheNet v1; predicted
- CCR4 (C-C chemokine receptor type 4): listed by NicheNet v1; predicted
- CCR5 (C-C chemokine receptor type 5): listed by NicheNet v1; predicted
- CCR6 (C-C chemokine receptor type 6): listed by NicheNet v1; predicted
- CCR7 (C-C chemokine receptor type 7): listed by NicheNet v1; predicted
- CCR8 (C-C chemokine receptor type 8): listed by NicheNet v1; predicted
- CCR9 (C-C chemokine receptor type 9): listed by NicheNet v1; predicted
- CHRM2 (Muscarinic acetylcholine receptor M2): listed by NicheNet v1; predicted
- CHRM4 (Muscarinic acetylcholine receptor M4): listed by NicheNet v1; predicted
- CNR1 (Cannabinoid receptor 1): listed by NicheNet v1; predicted
- CNR2 (Cannabinoid receptor 2): listed by NicheNet v1; predicted
- CXCR1 (C-X-C chemokine receptor type 1): listed by NicheNet v1; predicted
- CXCR2 (C-X-C chemokine receptor type 2): listed by NicheNet v1; predicted
- CXCR3 (C-X-C chemokine receptor type 3): listed by NicheNet v1; predicted
- CXCR4 (C-X-C chemokine receptor type 4): listed by NicheNet v1; predicted
- CXCR5 (C-X-C chemokine receptor type 5): listed by NicheNet v1; predicted
- CXCR6 (C-X-C chemokine receptor type 6): listed by NicheNet v1; predicted
- DRD2 (Dopamine receptor D2): listed by NicheNet v1; predicted
- DRD3 (Dopamine receptor D3): listed by NicheNet v1; predicted
- DRD4 (Dopamine receptor D4): listed by NicheNet v1; predicted
- FPR1 (N-formyl peptide receptor 1): listed by NicheNet v1; predicted
- FPR2 (N-formyl peptide receptor 2): listed by NicheNet v1; predicted
- GABBR1 (Gamma-aminobutyric acid type B receptor subunit 1): listed by NicheNet v1; predicted
- GABBR2 (Gamma-aminobutyric acid type B receptor subunit 2): listed by NicheNet v1; predicted
- GALR1 (Galanin receptor type 1): listed by NicheNet v1; predicted
- GALR2 (Galanin receptor type 2): listed by NicheNet v1; predicted
- GALR3 (Galanin receptor type 3): listed by NicheNet v1; predicted
- GPER1 (G protein-coupled estrogen receptor 1): listed by NicheNet v1; predicted
- GPR142 (G protein-coupled receptor 142): listed by ConnectomeDB2025; PMID 15525639
- GPR17 (Uracil nucleotide/cysteinyl leukotriene receptor): listed by NicheNet v1; predicted
- GPR18 (N-arachidonyl glycine receptor): listed by NicheNet v1; predicted
- GPR55 (G protein-coupled receptor 55): listed by NicheNet v1; predicted
- GRM2 (Metabotropic glutamate receptor 2): listed by NicheNet v1; predicted
- GRM3 (Metabotropic glutamate receptor 3): listed by NicheNet v1; predicted
- GRM4 (Metabotropic glutamate receptor 4): listed by NicheNet v1; predicted
- GRM6 (Metabotropic glutamate receptor 6): listed by NicheNet v1; predicted
- GRM8 (Metabotropic glutamate receptor 8): listed by NicheNet v1; predicted
- HCAR1 (Hydroxycarboxylic acid receptor 1): listed by NicheNet v1; predicted
- HCAR2 (Hydroxycarboxylic acid receptor 2): listed by NicheNet v1; predicted
- HCAR3 (Hydroxycarboxylic acid receptor 3): listed by NicheNet v1; predicted
- HRH3 (Histamine H3 receptor): listed by NicheNet v1; predicted
- HRH4 (Histamine H4 receptor): listed by NicheNet v1; predicted
- HTR1A (5-hydroxytryptamine receptor 1A): listed by NicheNet v1; predicted
- HTR1B (5-hydroxytryptamine receptor 1B): listed by NicheNet v1; predicted
- HTR1D (5-hydroxytryptamine receptor 1D): listed by NicheNet v1; predicted
- HTR1F (5-hydroxytryptamine receptor 1F): listed by NicheNet v1; predicted
- HTR5A (5-hydroxytryptamine receptor 5A): listed by NicheNet v1; predicted
- LPAR1 (Lysophosphatidic acid receptor 1): listed by NicheNet v1; predicted
- LPAR2 (Lysophosphatidic acid receptor 2): listed by NicheNet v1; predicted
- LPAR3 (Lysophosphatidic acid receptor 3): listed by NicheNet v1; predicted
- LPAR5 (Lysophosphatidic acid receptor 5): listed by NicheNet v1; predicted
- MCHR1 (Melanin-concentrating hormone receptor 1): listed by NicheNet v1; predicted
- MTNR1B (Melatonin receptor type 1B): listed by NicheNet v1; predicted
- NMUR1 (Neuromedin-U receptor 1): listed by NicheNet v1; predicted
- NMUR2 (Neuromedin-U receptor 2): listed by NicheNet v1; predicted
- NPBWR1 (Neuropeptides B/W receptor type 1): listed by NicheNet v1; predicted
- NPY1R (Neuropeptide Y receptor type 1): listed by NicheNet v1; predicted
- NPY2R (Neuropeptide Y receptor type 2): listed by NicheNet v1; predicted
- NPY4R (Neuropeptide Y receptor type 4): listed by NicheNet v1; predicted
- NPY5R (Neuropeptide Y receptor type 5): listed by NicheNet v1; predicted
- OPRD1 (Delta-type opioid receptor): listed by NicheNet v1; predicted
- OPRK1 (Kappa-type opioid receptor): listed by NicheNet v1; predicted
- OPRL1 (Nociceptin receptor): listed by NicheNet v1; predicted
- OPRM1 (Mu-type opioid receptor): listed by NicheNet v1; predicted
- OXGR1 (2-oxoglutarate receptor 1): listed by NicheNet v1; predicted
- P2RY12 (P2Y purinoceptor 12): listed by NicheNet v1; predicted
- P2RY13 (P2Y purinoceptor 13): listed by NicheNet v1; predicted
- P2RY14 (P2Y purinoceptor 14): listed by NicheNet v1; predicted
- P2RY4 (P2Y purinoceptor 4): listed by NicheNet v1; predicted
- PTGDR2 (Prostaglandin D2 receptor 2): listed by NicheNet v1; predicted
- PTGER3 (Prostaglandin E2 receptor EP3 subtype): listed by NicheNet v1; predicted
- S1PR1 (Sphingosine 1-phosphate receptor 1): listed by NicheNet v1; predicted
- S1PR2 (Sphingosine 1-phosphate receptor 2): listed by NicheNet v1; predicted
- S1PR3 (Sphingosine 1-phosphate receptor 3): listed by NicheNet v1; predicted
- S1PR4 (Sphingosine 1-phosphate receptor 4): listed by NicheNet v1; predicted
- S1PR5 (Sphingosine 1-phosphate receptor 5): listed by NicheNet v1; predicted
- SSTR1 (Somatostatin receptor type 1): listed by NicheNet v1; predicted
- SSTR2 (Somatostatin receptor type 2): listed by NicheNet v1; predicted
- SSTR3 (Somatostatin receptor type 3): listed by NicheNet v1; predicted
- SSTR4 (Somatostatin receptor type 4): listed by NicheNet v1; predicted
- SSTR5 (Somatostatin receptor type 5): listed by NicheNet v1; predicted
- SUCNR1 (Succinate receptor 1): listed by NicheNet v1; predicted
- TAS2R1 (Taste receptor type 2 member 1): listed by NicheNet v1; predicted
- TAS2R10 (Taste receptor type 2 member 10): listed by NicheNet v1; predicted
- TAS2R13 (Taste receptor type 2 member 13): listed by NicheNet v1; predicted
- TAS2R14 (Taste receptor type 2 member 14): listed by NicheNet v1; predicted
- TAS2R16 (Taste receptor type 2 member 16): listed by NicheNet v1; predicted
- TAS2R3 (Taste receptor type 2 member 3): listed by NicheNet v1; predicted
- TAS2R31 (Taste receptor type 2 member 31): listed by NicheNet v1; predicted
- TAS2R38 (Taste receptor type 2 member 38): listed by NicheNet v1; predicted
- TAS2R39 (Taste receptor type 2 member 39): listed by NicheNet v1; predicted
- TAS2R4 (Taste receptor type 2 member 4): listed by NicheNet v1; predicted
- TAS2R40 (Taste receptor type 2 member 40): listed by NicheNet v1; predicted
- TAS2R41 (Taste receptor type 2 member 41): listed by NicheNet v1; predicted
- TAS2R46 (Taste receptor type 2 member 46): listed by NicheNet v1; predicted
- TAS2R60 (Taste receptor type 2 member 60): listed by NicheNet v1; predicted
- TAS2R7 (Taste receptor type 2 member 7): listed by NicheNet v1; predicted

Ligand: INSL5
Protein name: Insulin-like peptide INSL5